FruR regulon
Erwinia amylovora ATCC 49946, RegPrecise 3

Biological process: Central carbohydrate metabolism
Effector: Fructose-1-phosphate; Fructose-1,6-diphosphate
Regulator family: LacI
Regulator locus tag: EAM_0687
Regulog: FruR - Enterobacteriales
Regulator type: Transcription factor
Regulation mode: activator (repressor)
Size: 30 genes in 13 operons
Method: comparative genomics reconstruction; positions are relative to the first gene's start codon

Regulated operons:
- fruB-fruK-fruA. Site: GCTGAAACGATTCAAA at -35 (score 4.8). Genes: fruB (EAM_2223): Fructose-specific phosphocarrier protein HPr (EC 2.7.1.69) / PTS system, fructose-specific IIA component (EC 2.7.1.69); fruK (EAM_2222): 1-phosphofructokinase (EC 2.7.1.56); fruA (EAM_2221): PTS system, fructose-specific IIB component (EC 2.7.1.69) / PTS system, fructose-specific IIC component (EC 2.7.1.69).
- pfkA. Site: CCTCAACCAATTCAGC at -128 (score 3.9). Genes: pfkA (EAM_0103): 6-phosphofructokinase (EC 2.7.1.11).
- pykF. Site: TTTGAATGGTTTCAGC at -226 (score 4.6). Genes: pykF (EAM_1657): Pyruvate kinase (EC 2.7.1.40).
- ppsA. Site: GCCAGAGCGATTCAAC at -104 (score 3.7). Genes: ppsA (EAM_1646): Phosphoenolpyruvate synthase (EC 2.7.9.2).
- epd-pgk-fbaA. Site: GCTGAAGCGTTTCAGT at -131 (score 5.4). Genes: epd (EAM_2813): D-erythrose-4-phosphate dehydrogenase (EC 1.2.1.72); pgk (EAM_2812): Phosphoglycerate kinase (EC 2.7.2.3); fbaA (EAM_2811): Fructose-bisphosphate aldolase class II (EC 4.1.2.13).
- ptsH. Site: GCTGAATCGATTTACC at -229 (score 5.1). Genes: ptsH (EAM_2391): PTS family, Hpr protein, phosphohistidinoprotein-hexose phosphotransferase.
- dctA. Site: ACTGAAGTGATTCAGC at -136 (score 4.4). Genes: dctA (EAM_3380): Aerobic C4-dicarboxylate transporter for fumarate, L-malate, D-malate, succunate, aspartate.
- crp. Site: GCTGAAGCGAGACAAC at -284 (score 4.4). Genes: crp (EAM_3225): Catabolite gene activator (cAMP receptor protein), CRP family.
- nuoA-nuoB-nuoD-nuoE-nuoF-nuoG-nuoH-nuoI-nuoJ-nuoK-nuoL. Site: ACTGACTCGATTTAGC at -257 (score 4.4). Genes: nuoA (EAM_2292): NADH dehydrogenase I chain A; nuoB (EAM_2291): NADH dehydrogenase I chain B; nuoD (EAM_2290): NADH dehydrogenase I chain C,D; nuoE (EAM_2289): NADH dehydrogenase I chain E; nuoF (EAM_2288): NADH dehydrogenase I chain F; nuoG (EAM_2287): NADH dehydrogenase I chain G; nuoH (EAM_2286): NADH dehydrogenase I chain H; nuoI (EAM_2285): NADH dehydrogenase I chain I; nuoJ (EAM_2284): NADH dehydrogenase I chain J; nuoK (EAM_2283): NADH dehydrogenase I chain K; nuoL (EAM_2282): NADH dehydrogenase I chain L.
- pdhR-aceE-aceF. Site: GCTGGCTGGTTTCAAT at -213 (score 4.2). Genes: pdhR (EAM_0746): Transcriptional repressor for pyruvate dehydrogenase, GntR family; aceE (EAM_0747): Pyruvate dehydrogenase E1 component (EC 1.2.4.1); aceF (EAM_0748): Dihydrolipoamide acetyltransferase component of pyruvate dehydrogenase complex (EC 2.3.1.12).
- gapA-yeaD. Site: ATTGACACGATTCCGC at -78 (score 3.7). Genes: gapA (EAM_1931): NAD-dependent glyceraldehyde-3-phosphate dehydrogenase (EC 1.2.1.12); yeaD (EAM_1932): Aldose 1-epimerase family protein YeaD.
- gpmA. Site: GGTGAAACGTATCAGT at -204 (score 4.5). Genes: gpmA (EAM_1194): Phosphoglycerate mutase (EC 5.4.2.1).
- adhE. Site: GCTGAATGGTATCAGC at -246 (score 4.6). Genes: adhE (EAM_1900): Alcohol dehydrogenase (EC 1.1.1.1); Acetaldehyde dehydrogenase (EC 1.2.1.10).
